KSHV K15 to PLCG-calcineurin signaling pathway
KEGG network element N00172, Homo sapiens
Type: Pathogen

Definition:
K15 -> PLCG1

Steps:
(1) K15 activates PLCG1.

Perturbants:
  K21651 (K15)  K15; KSHV signal transducing membrane protein

Genes:
  PLCG1; phospholipase C gamma 1 (GeneID 5335)

Network maps:
  Calcium signaling (cancer) (nt06220)
  Kaposi sarcoma-associated herpesvirus (KSHV) (nt06164)

Pathways:
  Kaposi sarcoma-associated herpesvirus infection (hsa05167)

Diseases:
  Kaposi sarcoma (H00041)

References:
  Bala K et al. Kaposi's sarcoma herpesvirus K15 protein contributes to virus-induced angiogenesis by recruiting PLCgamma1 and activating NFAT1-dependent RCAN1 expression. PLoS Pathog 8:e1002927 (2012) doi:10.1371/journal.ppat.1002927
  Abere B and Schulz TF. KSHV non-structural membrane proteins involved in the activation of intracellular signaling pathways and the pathogenesis of Kaposi's sarcoma. Curr Opin Virol 20:11-19 (2016) doi:10.1016/j.coviro.2016.07.008
  Hogan PG et al. Transcriptional regulation by calcium, calcineurin, and NFAT. Genes Dev 17:2205-32 (2003) doi:10.1101/gad.1102703
